Pathway figure: Pathway to muscle fibrosis depends on myostatin stimulating the differentiation of fibro/adipogenic progenitor cells in chronic kidney disease
Paper: The pathway to muscle fibrosis depends on myostatin stimulating the differentiation of fibro/adipogenic progenitor cells in chronic kidney disease. Jiangling Dong, et al. Kidney Int. ;91(1):119-128. PMC5179308, F7
Possible Homo sapiens genes, matched automatically to the figure's text: SMAD2, SMAD3, STAT3, FAP

Caption: CKD-induced TNF-α stimulates myostatin production via NF-κB . Myostatin production is augmented by Stat3 activation which stimulates the transcription factor, C/EBPδ . The increase in myostatin impairs satellite cell function and contributes to the loss of muscle mass that is stimulated by CKD ;. Myostatin raises Smad2/3 phosphorylation suppressing Akt phosphorylation resulting in activation of the ubiquitin-proteasome system (UPS) and muscle atrophy ;. Finally, CKD causes muscle fibrosis because myostatin can convert FAPs into fibrocytes.
